Aromatic Acid Breakdown in Escherichia coli O111:H- str. 11128
Subsystem of iECO111_1330, a genome-scale metabolic model of Escherichia coli O111:H- str. 11128. It holds 16 reactions and 17 genes.

1. Phenylacetyl CoA thioesterase (2PHACTE)
   2 Hydroxyphenylacetyl CoA + H2O → 2-Hydroxyphenylacetate + Coenzyme A  (cytosol)
   Genes: paaI [ECO111_1790]

2. 3 Nitrotyramine oxygen oxidoreductase deaminating  flavin containing   periplasm (3NTYROXDApp)
   3 Nitrotyramine + H2O + O2 → 4 Hydroxy 3 Nitro Phenylacetaldehyde + Hydrogen peroxide + Ammonium  (periplasm)
   Genes: tynA [ECO111_1780]

3. OPET decarboxylase (OPETDC)
   5-Carboxy-2-oxohept-3-enedioate → 2-Hydroxyhepta-2-4-dienedioate + CO2  (cytosol)
   Genes: hpcE [ECO111_5214]

4. Phenylacetyl CoA thioesterase (34PHACTE)
   3 4 Dihydroxyphenylacetyl CoA + H2O → 3,4-Dihydroxyphenylacetaldehyde + Coenzyme A  (cytosol)
   Genes: paaI [ECO111_1790]

5. Aldehyde dehydrogenase  3 4 dihydroxyphenylacetaldehyde  NAD (34DHALDD), EC 1.2.1.5, 1.2.1.29, 1.2.1.3
   3,4-Dihydroxyphenylacetaldehyde + H2O + Nicotinamide adenine dinucleotide → 3-4-Dihydroxyphenylacetate + 2 H+ + Nicotinamide adenine dinucleotide - reduced  (cytosol)
   Genes: feaB

6. Aldehyde dehydrogenase  4 hydroxyphenylacetaldehyde  NAD (4HALDD), EC 1.2.1.53
   4-Hydroxyphenylacetaldehyde + H2O + Nicotinamide adenine dinucleotide → 4-Hydroxyphenylacetate + 2 H+ + Nicotinamide adenine dinucleotide - reduced  (cytosol)
   Genes: feaB

7. Phenylacetyl CoA thioesterase (3PHACTE), EC 3.1.2.23, 3.1.2.20
   3 Hydroxyphenylacetyl CoA + H2O → 3 Hydroxyphenylacetic acid + Coenzyme A  (cytosol)
   Genes: paaI [ECO111_1790]

8. HPA monooxygenase (3HPAOX), EC 1.14.14.9, 1.14.13.3
   3 Hydroxyphenylacetic acid + H+ + Nicotinamide adenine dinucleotide - reduced + O2 → 3-4-Dihydroxyphenylacetate + H2O + Nicotinamide adenine dinucleotide  (cytosol)
   Genes: hpaC [ECO111_5205] and hpaB [ECO111_5206]

9. HPA permease (3HOXPACt2pp)
   3 Hydroxyphenylacetic acid [periplasm] + H+ [periplasm] → 3 Hydroxyphenylacetic acid [cytosol] + H+ [cytosol]
   Genes: hpaX [ECO111_5208]

10. Phenylacetyl CoA oxygenase/reductase (3PHACOAOR)
   Hydrogen + O2 + Phenylacetyl-CoA → 2 3 Dihydroxy 2 3 dihydrophenylacetyl CoA  (cytosol)
   Genes: (paaA [ECO111_1782] and paaB [ECO111_1783] and paaC [ECO111_1784] and paaD [ECO111_1785] and paaE [ECO111_1786]) or (paaA [ECO111_1782] and paaB [ECO111_1783] and paaC [ECO111_1784] and paaD [ECO111_1785])

11. Phenylacetyl CoA thioesterase (35PHACTE)
   3 5 Dihydroxyphenylacetyl CoA + H2O → 3 5 Dihydroxyphenylacetic acid + Coenzyme A  (cytosol)
   Genes: paaI [ECO111_1790]

12. Phenylacetyl CoA thioesterase (PHACTE), EC 3.1.2.23, 3.1.2.-, 3.1.2.20
   H2O + Phenylacetyl-CoA → Coenzyme A + Phenylacetic acid  (cytosol)
   Genes: paaI [ECO111_1790]

13. Phenylacetic acid transport via outer membrane porin (PACt1)
   Phenylacetic acid [extracellular space] ⇌ Phenylacetic acid [periplasm]
   Genes: phoE [ECO111_0303] or ompF [ECO111_0997] or ompN [ECO111_1769] or ompC [ECO111_2952]

14. Aldehyde dehydrogenase  4 hydroxy 3 nitrophenylacetaldehyde  NAD (4H3NALDD)
   4 Hydroxy 3 Nitro Phenylacetaldehyde + H2O + Nicotinamide adenine dinucleotide → 4 Hydroxy 3 Nitro Phenylacetic acid + 2 H+ + Nicotinamide adenine dinucleotide - reduced  (cytosol)
   Genes: feaB

15. 4 hydroxy 3 nitrophenylacetate amidase (4H3NPACAM)
   4 Hydroxy 3 Nitro Phenylacetic acid + H2O → 4-Hydroxyphenylacetate + Ammonium  (cytosol)
   Genes: pac

16. Phenylacetyl CoA thioesterase (4PHACTE), EC 3.1.2.20
   H2O + 4 Hydroxyphenylacetyl CoA → 4-Hydroxyphenylacetate + Coenzyme A  (cytosol)
   Genes: paaI [ECO111_1790]

Genes: paaI, pac, tynA, hpcE, feaB, hpaX, paaA, paaB, paaC, paaD, paaE, phoE, ompF, ompN, ompC, hpaC, hpaB